Pathway figure: Slit2/Robo4 Signaling Modulates HIV-1 gp120-Induced Lymphatic Hyperpermeability
Paper: Slit2/Robo4 Signaling Modulates HIV-1 gp120-Induced Lymphatic Hyperpermeability. Xuefeng Zhang, et al. PLoS Pathog. 2012 Jan;8(1):e1002461. PMC3252370, F10
Possible Mus musculus genes, matched automatically to the figure's text: Slit2, Robo4, Src

Caption: Robo4 and α5β1 integrin are expressed on the surface of lymphatic endothelial cells. Under physiologic conditions, endogenous Slit2 interacts with Robo4 via its Ig domains, and inhibits c-Src signaling. FN also interacts with Robo4 (via its FN type III domains), and binds to α5β1 integrin on the endothelial cell surface. This contributes further to the dynamic regulation of Robo4 signaling by Slit2 and FN, to maintain the integrity of the lymphatic endothelial barrier. Upon HIV infection, gp120 significantly elevates FN levels and complexes with FN. FN then activates α5β1 integrin, which results in enhanced intracellular signaling through α5β1 integrin, a stronger interaction between FN and Robo4, and disruption of Robo4 signaling. These changes activate the c-Src signaling pathway and induce hyperpermeability of the lymphatic endothelial barrier. Exogenous Slit2 may protect the lymphatic channels from HIV-induced vasculopathy by interacting with Robo4 to restore Robo4 signaling, block the c-Src pathway, and inhibit HIV-induced lymphatic hyperpermeability.
